EC 3.2.1.55: non-reducing end alpha-L-arabinofuranosidase (BRENDA) (part 4 of 17)
Reaction: hydrolysis of terminal non-reducing alpha-L-arabinofuranoside residues in alpha-L-arabinosides

Protein in Penicillium chrysogenum: strain 31B, 2 distinct type B enzymes encoded by different genes [Sakamoto 2003]; studied in [Numan 2006]; axs5 (B5MGR2) [Sakamoto 2011]; afq1 (B5MGR0), afs1 (B5MGR1) (afq1 (B5MGR0): constitutive gene afq1; afs1 (B5MGR1): inducible gene afs1) [Sakamoto 2013]; afs1 (B5MGR1) (inducible gene afs1 encoding isozyme AFS1) [Shinozaki 2014]
Substrates and products in Penicillium chrysogenum: 4-nitrophenyl alpha-L-arabinofuranoside + H2O -> 4-nitrophenol + alpha-L-arabinofuranose [Sakamoto 2003, Sakamoto 2011]; 4-nitrophenyl beta-D-xylopyranoside + H2O -> 4-nitrophenol + beta-D-xylopyranose (low activity only of enzyme AFS1, not AFQ1) [Sakamoto 2003]; arabino-oligosaccharides + H2O -> alpha-L-arabinose [Sakamoto 2003]; arabinogalactan + H2O -> alpha-L-arabinose + ? (from soybean) [Sakamoto 2003]; arabinoxylan + H2O -> alpha-L-arabinose + ? (from wheat) [Sakamoto 2003]; branched L-arabinan + H2O -> L-arabinose + ? (from sugar beet) [Sakamoto 2003]; debranched arabinan + H2O -> alpha-L-arabinose + ? (from sugar beet) [Sakamoto 2003]; both type B enzymes show broad substrate specificity, synergistic action between AFQ1, AFS1, and exo-arabinanase in degradation of arabinan [Sakamoto 2003]; insoluble wheat arabinoxylan + H2O -> L-arabinose (about 28% activity compared to soluble wheat arabinoxylan, the enzyme is specific for alpha-L-arabinofuranosyl side-chains bound to xylan backbones; product: L-arabinose is detected as the only product) [Sakamoto 2011]; 4-nitrophenyl beta-D-xylopyranoside, alpha-1,5-arabinofuranobiose, sugar beet L-arabinan, and birch wood xylan are resistant to the action of recombinant enzyme even when the enzyme is present in excess [Sakamoto 2011]; no activity with branched sugar beet arabinan [Sakamoto 2011]; soluble wheat arabinoxylan + H2O -> L-arabinose (best substrate, the enzyme is specific for alpha-L-arabinofuranosyl side-chains bound to xylan backbones; product: L-arabinose is detected as the only product) [Sakamoto 2011]; 4-nitrophenyl alpha-L-arabinofuranoside + H2O -> 4-nitrophenol + L-arabinofuranose [Sakamoto 2013, Shinozaki 2014]; debranched arabinan + H2O -> ? [Sakamoto 2013]; substrate specificity, overview. The recombinant enzyme degrades arabinofuranosyl side chains that are both singly and doubly linked to the backbones of arabinoxylan and L-arabinan, NMR spectroscopic analysis [Sakamoto 2013]; substrate specificity, overview. The recombinant enzyme preferentially releases arabinose linked to C-3 of single-substituted xylose or arabinose residues in the two polysaccharides, NMR spectroscopic analysis [Sakamoto 2013]; sugar beet L-arabinan + H2O -> ? [Sakamoto 2013]; wheat arabinoxylan + H2O -> ? [Sakamoto 2013]; alpha-L-Araf-(1->3)-[alpha-L-Araf-(1->5)]-alpha-L-Araf + H2O -> ? (branched, the activity of isozyme rAFS1on feruloylated branched L-arabinofuranotriose is almost the same as its activity on branched substrate) [Shinozaki 2014]
Substrates and products in Penicillium chrysogenum: L-arabinan + H2O -> ? (mode of action, overview) [Shinozaki 2014]; no activity with unbranched L-arabinofuranotriose and 1,5-alpha-L-arabinofuranobiose [Shinozaki 2014]
Inhibitors (-) in Penicillium chrysogenum: Ag+ (92% inhibition of AFQ1, 89% inhibition of AFS, at 1 mM) [Sakamoto 2003]; Cd2+ (37% inhibition of AFQ1, 15% inhibition of AFS, at 1 mM) [Sakamoto 2003]; Cu2+ (76% inhibition of AFQ1, 36% inhibition of AFS, at 1 mM) [Sakamoto 2003]; Hg2+ (90% inhibition of AFQ1, 74% inhibition of AFS, at 1 mM) [Sakamoto 2003]; L-arabinose (10 mg/ml, inhibition of enzyme AFS1, not AFQ1) [Sakamoto 2003]
KM in Penicillium chrysogenum: 0.86 mM for 4-nitrophenyl-alpha-L-arabinofuranoside (enzyme AFQ1, pH 5.0, 37°C) [Sakamoto 2003]; 1.32 mM for 4-nitrophenyl-alpha-L-arabinofuranoside (enzyme AFS1, pH 5.0, 37°C) [Sakamoto 2003]; with L-arabinan, 0.5 mg/ml calculated as mM L-arabinofuranose released, pH 5.0, 50°C [Shinozaki 2014]
kcat in Penicillium chrysogenum: 14.3 s-1 for 4-nitrophenyl-alpha-L-arabinofuranoside (enzyme AFQ1, pH 5.0, 37°C) [Sakamoto 2003]; 59.3 s-1 for 4-nitrophenyl-alpha-L-arabinofuranoside (enzyme AFS1, pH 5.0, 37°C) [Sakamoto 2003]
Specific activity in Penicillium chrysogenum: 5.8 µmol/min/mg (purified enzyme AFQ1) [Sakamoto 2003]; 13.5 µmol/min/mg (purified enzyme AFS1) [Sakamoto 2003]
Function in Penicillium chrysogenum: physiological function (arabinoxylan arabinofuranohydrolase AXS5 is involved in xylan degradation) [Sakamoto 2011]; evolution (the enzyme belongs to the family 51 glycoside hydrolase, GH51) [Sakamoto 2013]; evolution (the enzyme belongs to the family 54 glycoside hydrolase, GH54) [Sakamoto 2013]; evolution (isozyme AFS1 belongs to the family 54 glycoside hydrolase, GH54) [Shinozaki 2014]; comparison of isozyme gene expression profiles [Shinozaki 2014]; physiological function (isozyme PcABF43A together with isozyme AFS1 function as debranching enzymes in this fungus) [Shinozaki 2014]
Expression in Penicillium chrysogenum: up-regulated (expression of the axs5 gene is strongly induced by adding D-xylose and arabinoxylan to the culture medium) [Sakamoto 2011]; gene afq1 is constitutive [Sakamoto 2013]; up-regulated (gene afs1 is strongly induced by arabinose, arabinitol, arabinan, and arabinoxylan, and by galactan to a lesser extent) [Sakamoto 2013]; up-regulated (slightly induced by L-rhamnose, D-galacturonic acid, rhamnogalacturonan, and polygalacturonic acid) [Shinozaki 2014]
Localisation in Penicillium chrysogenum: extracellular [Sakamoto 2003]; extracellular (the isozyme is secreted) [Shinozaki 2014]
Post-translational modification in Penicillium chrysogenum: glycoprotein (enzyme AFQ1 is a glycoprotein, while enzyme AFS1 is not) [Sakamoto 2003]; no glycoprotein (AFS1) [Sakamoto 2003]; glycoprotein (7 asparagine-linked oligosaccharides for enzyme AFQ1) [Sakamoto 2013]; glycoprotein (one asparagine-linked oligosaccharide for enzyme AFS1) [Sakamoto 2013]
Subunits in Penicillium chrysogenum: x * 79000, type B enzyme AFQ1, x * 52000, type B enzyme AFS1 [Sakamoto 2003]; x * 32827, calculated from amino acid sequence [Sakamoto 2011]; x * 71000, recombinant tagged enzyme, SDS-PAGE, x * 52000 untagged enzyme, SDS-PAGE, x * 49576, enzyme residues 27-506, sequence calculation [Sakamoto 2013]; x * 85000, recombinant tagged enzyme, SDS-PAGE, x * 79000, untagged enzyme, SDS-PAGE, x * 67496, enzyme residues 18-635, sequence calculation [Sakamoto 2013]
Molecular weight in Penicillium chrysogenum: 46000 Da (type B enzyme AFS1, gel filtration) [Sakamoto 2003]; 52000 Da (x * 79000, type B enzyme AFQ1, x * 52000, type B enzyme AFS1) [Sakamoto 2003]; 71000 Da (type B enzyme AFQ1, gel filtration) [Sakamoto 2003]; 79000 Da (x * 79000, type B enzyme AFQ1, x * 52000, type B enzyme AFS1) [Sakamoto 2003]; 52000 Da (AFS1) [Numan 2006]; 79000 Da (AFQ1) [Numan 2006]; 32827 Da (x * 32827, calculated from amino acid sequence) [Sakamoto 2011]; 35000 Da (gel filtration) [Sakamoto 2011]; 49576 Da (x * 71000, recombinant tagged enzyme, SDS-PAGE, x * 52000 untagged enzyme, SDS-PAGE, x * 49576, enzyme residues 27-506, sequence calculation) [Sakamoto 2013]; 52000 Da (x * 71000, recombinant tagged enzyme, SDS-PAGE, x * 52000 untagged enzyme, SDS-PAGE, x * 49576, enzyme residues 27-506, sequence calculation) [Sakamoto 2013]; 67496 Da (x * 85000, recombinant tagged enzyme, SDS-PAGE, x * 79000, untagged enzyme, SDS-PAGE, x * 67496, enzyme residues 18-635, sequence calculation) [Sakamoto 2013]; 71000 Da (x * 71000, recombinant tagged enzyme, SDS-PAGE, x * 52000 untagged enzyme, SDS-PAGE, x * 49576, enzyme residues 27-506, sequence calculation) [Sakamoto 2013]; 79000 Da (x * 85000, recombinant tagged enzyme, SDS-PAGE, x * 79000, untagged enzyme, SDS-PAGE, x * 67496, enzyme residues 18-635, sequence calculation) [Sakamoto 2013]; 85000 Da (x * 85000, recombinant tagged enzyme, SDS-PAGE, x * 79000, untagged enzyme, SDS-PAGE, x * 67496, enzyme residues 18-635, sequence calculation) [Sakamoto 2013]
pH optimum in Penicillium chrysogenum: 3.3-5 (enzyme AFS1) [Sakamoto 2003]; 4-6.5 (enzyme AFQ1) [Sakamoto 2003]; 4 (AFQ1) [Numan 2006]; 5 [Sakamoto 2011]; 5 (assay at) [Sakamoto 2013]; 5 (isozyme AFS1) [Shinozaki 2014]
pH range in Penicillium chrysogenum: 3.3-5 (AFS1) [Numan 2006]; 4-8 [Sakamoto 2011]
Temperature optimum in Penicillium chrysogenum: 50 °C [Sakamoto 2003, Numan 2006, Sakamoto 2013]; 40 °C [Sakamoto 2011]; 50 °C (isozyme AFS1) [Shinozaki 2014]
Temperature range in Penicillium chrysogenum: 20-60 °C [Sakamoto 2011]
pI in Penicillium chrysogenum: 4.7 (calculated from amino acid sequence) [Sakamoto 2011]
Thermal stability in Penicillium chrysogenum: 50 °C (stable up to) [Sakamoto 2003]; 40-60 °C (after 1 h pre-incubation of the enzyme in 20 mM Na-acetate buffer (pH 5.0), the enzyme is stable up to 40°C and loses all activity by treatment at 60°C) [Sakamoto 2011]; 50 °C (purified recombinant enzyme, pH 5.0, stable up to) [Sakamoto 2013]
Cloning in Penicillium chrysogenum: expressed in Escherichia coli BL21(DE3) cells [Sakamoto 2011]; gene afq1, overexpression of the enzyme containing thioredoxin, a histidine tag and a S-tag, attached to the N-terminus in Escherichia coli strain BL21(DE3) [Sakamoto 2013]; gene afs1, overexpression of the enzyme containing thioredoxin, a His-tag and a S-tag, attached to the N-terminus in Escherichia coli strain BL21(DE3) [Sakamoto 2013]; gene afs1, semi-quantitative RT-PCR expression analysis, recombinant expression in and secretion from Escherichia coli [Shinozaki 2014]
Purification in Penicillium chrysogenum: both type B enzymes AFQ1, 17fold, and AFS1, 39.7fold, from culture filtrate [Sakamoto 2003]; ammonium sulfate precipitation, Mono Q column chromatography, and Mono S column chromatography. Ni-Sepharose 6 column chromatography [Sakamoto 2011]; recombinant enzyme from Escherichia coli strain BL21(DE3) by nickel affinity chromatography [Sakamoto 2013]; recombinant isozyme AFS1 from Escherichia coli culture supernatant [Shinozaki 2014]
Application in Penicillium chrysogenum: biotechnology (degradation of lignocellulose, hemicellulose and pectin) [Numan 2006]; food industry (clarification of fruit juices for wine industry) [Numan 2006]
Names used in Penicillium chrysogenum: AF [Sakamoto 2003]; AFQ [Sakamoto 2003]; AFS [Sakamoto 2003]; alpha-L-arabinofuranosidase [Sakamoto 2003, Numan 2006, Sakamoto 2011, Shinozaki 2014]; AFQ1 [Numan 2006, Sakamoto 2013]; AFS1 [Numan 2006, Sakamoto 2011, Sakamoto 2013, Shinozaki 2014]; alpha-L-Afase [Numan 2006, Shinozaki 2014]; alpha-L-arabinofuranoside arabinofuranohydrolase [Numan 2006]; AFase [Sakamoto 2011]; arabinoxylan arabinofuranohydrolase [Sakamoto 2011]; AXS5 [Sakamoto 2011]; ABF [Shinozaki 2014]

Protein in Talaromyces purpureogenus: studied in [De Ioannes 2000, Numan 2006, Ravanal 2015]; abf2 (A4UU45) (ATCC strain MYA-38) [Fritz 2008]; abf3 (C3W4Y2) (soft rot fungus) [Ravanal 2010]
Natural substrates and products in Talaromyces purpureogenus: beet arabinan + H2O => L-arabinose + ? [De Ioannes 2000]; birchwood xylan + H2O -> L-arabinose + ? [De Ioannes 2000]; larchwood arabinogalactan + H2O -> L-arabinose + ? [De Ioannes 2000]; oat spelt xylan + H2O -> L-arabinose + ? [De Ioannes 2000]; wheat bran + H2O -> L-arabinose + ? [De Ioannes 2000]; wheat straw xylan + H2O -> L-arabinose + ? [De Ioannes 2000]; debranched sugar beet arabinan + H2O -> L-arabinose + ? (product: 1.35% L-arabinose liberated after 72 h incubation at 28°C) [Ravanal 2010]; sugar beet arabinan + H2O -> arabinose + ? (product: 0.82% L-arabinose liberated after 72 h incubation at 28°C) [Ravanal 2010]; wheat flour arabinoxylan + H2O -> L-arabinose + ? (product: 15.9% L-arabinose liberated after 72 h incubation at 28°C) [Ravanal 2010]
Substrates and products in Talaromyces purpureogenus: aryl-alpha-arabinofuranoside + H2O -> L-arabinose + aryl alcohol [De Ioannes 2000]; L-arabinoxylan + H2O => L-arabinose + ? [De Ioannes 2000]; methylumbelliferyl-alpha-L-arabinofuranoside + H2O -> methylumbelliferone [De Ioannes 2000]; less than 2% activity with p-nitrophenyl-beta-D-xylopyranoside, p-nitrophenyl alpha-L-arabinopyranoside, o-nitrophenyl-beta-D-xylopyranoside, p-nitrophenyl-beta-D-glucopyranoside, p-nitrophenyl-beta-D-mannopyranoside, p-nitrophenyl-beta-D-fucopyranoside, p-nitrophenyl-alpha-D-galactopyranoside [De Ioannes 2000]; p-nitrophenyl-alpha-L-arabinofuranoside + H2O -> p-nitrophenol + L-arabinose [De Ioannes 2000]; phenyl alpha-L-arabinofuranoside + H2O => L-arabinose + phenol [De Ioannes 2000]; ABF 2 shows weak activity on natural polymeric substrates, such as sugar beet arabinan, debranched arabinan, and arabinoxylan, the enzyme is highly specific for alpha-L-arabinofuranosyl linkages, although some activity (20%) is observed with p-nitrophenyl-beta-D-galactopyranoside [Fritz 2008]; p-nitrophenyl-alpha-D-galactopyranoside + H2O -> p-nitrophenol + alpha-D-galactopyranose (6.1% of the activity of p-nitrophenyl-alpha-L-arabinofuranoside) [Fritz 2008]; p-nitrophenyl-alpha-D-glucopyranoside + H2O -> p-nitrophenol + alpha-D-glucopyranose (5.1% of the activity of p-nitrophenyl-alpha-L-arabinofuranoside) [Fritz 2008]; p-nitrophenyl-alpha-L-arabinofuranoside + H2O -> p-nitrophenol + L-arabinofuranose [Fritz 2008]; p-nitrophenyl-alpha-L-arabinopyranoside + H2O -> p-nitrophenol + L-arabinopyranose (0.4% of the activity of p-nitrophenyl-alpha-L-arabinofuranoside) [Fritz 2008]; p-nitrophenyl-beta-D-fucopyranoside + H2O -> p-nitrophenol + beta-D-fucopyranose (8.3% of the activity of p-nitrophenyl-alpha-L-arabinofuranoside) [Fritz 2008]; p-nitrophenyl-beta-D-galactopyranoside + H2O -> p-nitrophenol + beta-D-galactopyranose (19% of the activity of p-nitrophenyl-alpha-L-arabinofuranoside) [Fritz 2008]; p-nitrophenyl-beta-D-glucopyranoside + H2O -> p-nitrophenol + ? (9.1% of the activity of p-nitrophenyl-alpha-L-arabinofuranoside) [Fritz 2008]; p-nitrophenyl-beta-D-mannopyranoside + H2O -> p-nitrophenol + beta-D-mannopyranose (2.8% of the activity of p-nitrophenyl-alpha-L-arabinofuranoside) [Fritz 2008]; p-nitrophenyl-beta-D-xylopyranoside + H2O -> p-nitrophenol + ? (0.9% of the activity of p-nitrophenyl-alpha-L-arabinofuranoside) [Fritz 2008]; 4-nitrophenyl alpha-L-arabinofuranoside + H2O -> 4-nitrophenol + L-arabinofuranose [Ravanal 2010, Ravanal 2015]
Substrates and products in Talaromyces purpureogenus: the enzyme does not hydrolyze arabinooligosaccharides, 4-nitrophenyl alpha-L-arabinopyranoside, o-nitrophenyl beta-D-xylopyranoside, 4-nitrophenyl beta-D-glucopyranoside, 4-nitrophenyl beta-D-mannopyranoside, 4-nitrophenyl alpha-D-glucopyranoside, 4-nitrophenyl beta-D-fucopyranoside, 4-nitrophenyl alpha-D-galactopyranoside, and 4-nitrophenyl beta-D-galactopyranoside (less than 2% activity with each substrate) [Ravanal 2010]; 4-nitrophenyl beta-D-galactofuranoside + H2O -> 4-nitrophenol + beta-D-galactofuranose [Ravanal 2015]; alpha-1,5-L-arabinobiose + H2O -> 2 L-arabinose [Ravanal 2015]; alpha-1,5-L-arabinohexaose + 5 H2O -> 6 L-arabinose [Ravanal 2015]; no substrates: short arabinooligosaccharides or debranched arabinan [Ravanal 2015]; sugar beet arabinan + H2O -> L-arabinofuranose + ? (product: release of 24.5% of L-arabinofuranose) [Ravanal 2015]; wheat flour arabinoxylan + H2O -> L-arabinofuranose + ? (product: release of 23% of L-arabinofuranose) [Ravanal 2015]
Activators (+) in Talaromyces purpureogenus: arabitol (best inducer) [De Ioannes 2000]
KM in Talaromyces purpureogenus: 1.23 mM for p-nitrophenyl-alpha-L-arabinofuranoside [De Ioannes 2000]; 0.098 mM for p-nitrophenyl-alpha-L-arabinofuranoside [Fritz 2008]; 0.65 mM for 4-nitrophenyl alpha-L-arabinofuranoside (in 50 mM sodium citrate buffer (pH 4.0), at 30°C) [Ravanal 2010]; 1.58 mM for 4-nitrophenyl alpha-L-arabinofuranoside (pH 4.6, 37°C) [Ravanal 2015]; 5.3 mM for 4-nitrophenyl beta-D-galactofuranoside (pH 4.6, 37°C) [Ravanal 2015]
kcat in Talaromyces purpureogenus: 2.45 s-1 for p-nitrophenyl-alpha-L-arabinofuranoside [Fritz 2008]; 2.73 s-1 for 4-nitrophenyl alpha-L-arabinofuranoside (in 50 mM sodium citrate buffer (pH 4.0), at 30°C) [Ravanal 2010]; 1 s-1 for 4-nitrophenyl beta-D-galactofuranoside (pH 4.6, 37°C) [Ravanal 2015]; 2.1 s-1 for 4-nitrophenyl alpha-L-arabinofuranoside (pH 4.6, 37°C) [Ravanal 2015]
kcat/KM in Talaromyces purpureogenus: 4.17 mM-1 s-1 for 4-nitrophenyl alpha-L-arabinofuranoside (in 50 mM sodium citrate buffer (pH 4.0), at 30°C) [Ravanal 2010]; 0.19 mM-1 s-1 for 4-nitrophenyl beta-D-galactofuranoside (pH 4.6, 37°C) [Ravanal 2015]; 1.32 mM-1 s-1 for 4-nitrophenyl alpha-L-arabinofuranoside (pH 4.6, 37°C) [Ravanal 2015]
Specific activity in Talaromyces purpureogenus: 58.4 µmol/min/mg [De Ioannes 2000]; 0.005 µmol/min/mg (p-nitrophenyl-alpha-L-arabinopyranoside, 0.4% of the activity of p-nitrophenyl-alpha-L-arabinofuranoside) [Fritz 2008]; 0.011 µmol/min/mg (p-nitrophenyl-beta-D-xylopyranoside, 0.9% of the activity of p-nitrophenyl-alpha-L-arabinofuranoside) [Fritz 2008]; 0.033 µmol/min/mg (p-nitrophenyl-beta-D-mannopyranoside, 2.8% of the activity of p-nitrophenyl-alpha-L-arabinofuranoside) [Fritz 2008]; 0.06 µmol/min/mg (p-nitrophenyl-alpha-D-glucopyranoside, 5.1% of the activity of p-nitrophenyl-alpha-L-arabinofuranoside) [Fritz 2008]; 0.073 µmol/min/mg (p-nitrophenyl-alpha-D-galactopyranoside, 6.1% of the activity of p-nitrophenyl-alpha-L-arabinofuranoside) [Fritz 2008]; 0.1 µmol/min/mg (p-nitrophenyl-beta-D-fucopyranoside, 8.3% of the activity of p-nitrophenyl-alpha-L-arabinofuranoside) [Fritz 2008]; 0.11 µmol/min/mg (p-nitrophenyl-beta-D-glucopyranoside, 9.1% of the activity of p-nitrophenyl-alpha-L-arabinofuranoside) [Fritz 2008]; 0.23 µmol/min/mg (p-nitrophenyl-beta-D-galactopyranoside, 19% of the activity of p-nitrophenyl-alpha-L-arabinofuranoside) [Fritz 2008]; 1.2 µmol/min/mg (p-nitrophenyl-alpha-L-arabinofuranoside) [Fritz 2008]; 1.76 µmol/min/mg (crude extract, using 4-nitrophenyl alpha-L-arabinofuranoside as substrate, in 50 mM sodium citrate buffer (pH 4.0), at 30°C) [Ravanal 2010]; 89.5 µmol/min/mg (purified enzyme, using 4-nitrophenyl alpha-L-arabinofuranoside as substrate, in 50 mM sodium citrate buffer (pH 4.0), at 30°C) [Ravanal 2010]
Localisation in Talaromyces purpureogenus: extracellular [De Ioannes 2000, Fritz 2008]
Source tissue in Talaromyces purpureogenus: culture supernatant [Fritz 2008]
Post-translational modification in Talaromyces purpureogenus: glycoprotein [Ravanal 2010]
Subunits in Talaromyces purpureogenus: monomer (1 * 58000, SDS-PAGE) [De Ioannes 2000]; monomer (1 * 70000, SDS-PAGE) [Fritz 2008]; monomer (1 * 47305, mature protein, calculated from amino acid sequence) [Ravanal 2010]; monomer (1 * 50700, deduced from SDS-PAGE) [Ravanal 2010]; x * 55400, calculated for mature protein, x * 68000, SDS-PAGE [Ravanal 2015]
Molecular weight in Talaromyces purpureogenus: 51000 Da (gel filtration) [De Ioannes 2000]; 58000 Da (SDS-PAGE) [De Ioannes 2000]; 49600 Da [Numan 2006]; 58000 Da [Numan 2006]; 70000 Da (monomer, SDS-PAGE) [Fritz 2008]; 47305 Da (1 * 47305, mature protein, calculated from amino acid sequence) [Ravanal 2010]; 50700 Da (1 * 50700, deduced from SDS-PAGE) [Ravanal 2010]; 55400 Da [Ravanal 2015]; 68000 Da [Ravanal 2015]
pH optimum in Talaromyces purpureogenus: 4 [De Ioannes 2000]; 5 [Numan 2006, Fritz 2008, Ravanal 2010]; 4.6 [Ravanal 2015]
pH range in Talaromyces purpureogenus: 2.6-6.6 [Fritz 2008]; 5 (sharp decrease in activity above) [Ravanal 2015]
Temperature optimum in Talaromyces purpureogenus: 50 °C [De Ioannes 2000, Numan 2006, Ravanal 2010, Ravanal 2015]; 60 °C [Fritz 2008]
Temperature range in Talaromyces purpureogenus: 4-70 °C [Fritz 2008]
pI in Talaromyces purpureogenus: 5.3 (isoelectrofocusing) [Fritz 2008]
Thermal stability in Talaromyces purpureogenus: 50-55 °C (half-life of 2 h at 50°C and of 25 min at 55°C) [De Ioannes 2000]; 50 °C (ABF 2, when incubated at 50°C, retains over 50% of its activity after 2 h) [Fritz 2008]; 35-50 °C (the enzyme loses 40% of its activity at 35°C and 90% at 50°C after 30 min of incubation) [Ravanal 2010]
Storage in Talaromyces purpureogenus: 4°C, at pH 2.5-7.5 retains more than 60% activity after 3 days, at pH 9 loses 90% of its activity in 20 h [De Ioannes 2000]
Cloning in Talaromyces purpureogenus: expression in Escherichia DH5 alpha, phylogentic analyses [Fritz 2008]; expression in Pichia pastoris [Ravanal 2015]
Purification in Talaromyces purpureogenus: precipitation, chromatography in a DEAESephadex A 25, cation exchange chromatography in SP Sepharose [Fritz 2008]; ammonium sulfate precipitation, DEAE-Sephadex gel filtration, SP Sepharose column chromatography and BioGel P-300 gel filtration [Ravanal 2010]
Application in Talaromyces purpureogenus: paper production (enzyme may take part in the cellulose pulp biobleaching process) [De Ioannes 2000]; biotechnology (degradation of lignocellulose, hemicellulose and pectin) [Numan 2006]; food industry (clarification of fruit juices for wine industry) [Numan 2006]; degradation (enzyme shows synergistic effect on arabinose liberation from wheat arabinoxylan when combined with endoxylanase from Penicillium purpurogenum) [Ravanal 2015]
Names used in Talaromyces purpureogenus: ABF1 [Numan 2006]; alpha-L-Afase [Numan 2006]; alpha-L-arabinofuranosidase [Numan 2006, Fritz 2008]; alpha-L-arabinofuranoside arabinofuranohydrolase [Numan 2006, Ravanal 2010]; ABF 2 [Fritz 2008]; ABF3 (bifunctional enzyme having both alpha-L-arabinofuranosidase and xylobiohydrolase functionalities) [Ravanal 2010]; arabinofuranosidase 3 (bifunctional enzyme having both alpha-L-arabinofuranosidase and xylobiohydrolase functionalities) [Ravanal 2010]; Abf4 [Ravanal 2015]

Protein in Talaromyces funiculosus: a soil deuteromycete, genes PfabfB1, PfabfB2, PfabfB3, and PfabfB4 [Guais 2010]; three isozymes PfABF62a, PfABF62b, and PfABF62c [De La Mare 2013]; afq1 (B5MGR0), PcABF43A (L0N6Q8) (afq1 (B5MGR0): constitutive gene afq1 encoding isozyme AFQ1; PcABF43A (L0N6Q8): constitutive isozyme PcABF43A) [Shinozaki 2014]
Reaction and mechanism in Talaromyces funiculosus: 1,5-alpha-L-arabinofuranohexaose + 5 H2O = 6 alpha-L-arabinofuranose (mode of action of Penicillium funiculosum family 62 isozymes, overview) [De La Mare 2013]
Substrates and products in Talaromyces funiculosus: 4-nitrophenyl alpha-L-arabinofuranoside + H2O -> 4-nitrophenol + L-arabinofuranose [Guais 2010, Shinozaki 2014]; arabinan + H2O -> ? [De La Mare 2013]; no activity with other polysaccharides or polymers than arabinan and arabinoxylan [De La Mare 2013]; rye arabinoxylan + H2O -> ? (enzymatic fingerprinting analysis by high performance anion exchange chromatogra-phy with pulsed amperometric detection) [De La Mare 2013]; wheat arabinoxylan + H2O -> ? (soluble and insoluble wheat arabinoxylans, enzymatic fingerprinting analysis by high performance anion exchange chromatogra-phy with pulsed amperometric detection) [De La Mare 2013]; 1,5-alpha-L-arabinofuranobiose + H2O -> ? [Shinozaki 2014]; alpha-(1->5)-L-arabinofuranotriose + H2O -> ? (branched and unbranched, feruloylation of branched substrate strongly decreases the enzyme activity of isozyme rAFQ1) [Shinozaki 2014]; L-arabinan + H2O -> ? [Shinozaki 2014]; L-arabinan + H2O -> ? (isozyme PcABF43A hydrolyzes arabinosyl side chains linked to C-2 or C-3 of single-substituted arabinose residues in L-arabinan, mode of action, overview) [Shinozaki 2014]; activity of isozyme PcABF43A is strong and specific on sugar beet L-arabinan but weak on debranched arabinan andarabinoxylan. No or poor activity on 4-nitrophenyl alpha-L-arabinofuranoside, alpha-1,5-L-arabinooligosaccharides, and branched arabinotriose [Shinozaki 2014]
KM in Talaromyces funiculosus: 0.33 mM for rye arabinoxylan (pH 4.0, 40°C, isozyme mutant pfabf62cDELTACBM) [De La Mare 2013]; 0.47 mM for wheat arabinoxylan (pH 4.0, 40°C, isozyme PfABF62b) [De La Mare 2013]; 0.58 mM for rye arabinoxylan (pH 4.0, 40°C, isozyme PfABF62c) [De La Mare 2013]; 1 mM for wheat arabinoxylan (pH 4.0, 40°C, isozyme PfABF62c) [De La Mare 2013]; 1.4 mM for wheat arabinoxylan (pH 4.0, 40°C, isozyme mutant pfabf62cDELTACBM) [De La Mare 2013]; 2.7 mM for rye arabinoxylan (pH 4.0, 40°C, isozyme PfABF62a) [De La Mare 2013]; 8.2 mM for wheat arabinoxylan (pH 4.0, 40°C, isozyme PfABF62a) [De La Mare 2013]; 1.8 mM for L-arabinan (pH 5.0, 35°C) [Shinozaki 2014]; 11.5 mM for L-arabinan (pH 5.0, 50°C) [Shinozaki 2014]
kcat in Talaromyces funiculosus: 0.8 s-1 for rye arabinoxylan (pH 4.0, 40°C, isozyme mutant pfabf62cDELTACBM) [De La Mare 2013]; 0.85 s-1 for wheat arabinoxylan (pH 4.0, 40°C, isozyme mutant pfabf62cDELTACBM) [De La Mare 2013]; 0.925 s-1 for rye arabinoxylan (pH 4.0, 40°C, isozyme PfABF62a) [De La Mare 2013]; 0.96 s-1 for wheat arabinoxylan (pH 4.0, 40°C, isozyme PfABF62c) [De La Mare 2013]; 0.99 s-1 for wheat arabinoxylan (pH 4.0, 40°C, isozyme PfABF62a) [De La Mare 2013]; 1.11 s-1 for rye arabinoxylan (pH 4.0, 40°C, isozyme PfABF62c) [De La Mare 2013]; 1.2 s-1 for wheat arabinoxylan (pH 4.0, 40°C, isozyme PfABF62b) [De La Mare 2013]
kcat/KM in Talaromyces funiculosus: 0.121 mM-1 s-1 for wheat arabinoxylan (pH 4.0, 40°C, isozyme PfABF62a) [De La Mare 2013]; 0.35 mM-1 s-1 for rye arabinoxylan (pH 4.0, 40°C, isozyme PfABF62a) [De La Mare 2013]; 0.64 mM-1 s-1 for wheat arabinoxylan (pH 4.0, 40°C, isozyme mutant pfabf62cDELTACBM) [De La Mare 2013]; 0.92 mM-1 s-1 for wheat arabinoxylan (pH 4.0, 40°C, isozyme PfABF62c) [De La Mare 2013]; 1.91 mM-1 s-1 for rye arabinoxylan (pH 4.0, 40°C, isozyme PfABF62c) [De La Mare 2013]; 2.425 mM-1 s-1 for rye arabinoxylan (pH 4.0, 40°C, isozyme mutant pfabf62cDELTACBM) [De La Mare 2013]; 2.56 mM-1 s-1 for wheat arabinoxylan (pH 4.0, 40°C, isozyme PfABF62b) [De La Mare 2013]
Specific activity in Talaromyces funiculosus: 1 µmol/min/mg (purified enzyme, pH 5.0, 35°C, substrate L-arabinan) [Shinozaki 2014]
Function in Talaromyces funiculosus: evolution (the isozymes belong to the family 62 glycoside hydrolase, GH62, sequence comparisons, only isozyme PfABF62c is unique in bearing at its N-terminus a canonical family 1 carbohydrate-binding module of 37 amino acids length, which helps the protein to bind to microcrystalline cellulose) [De La Mare 2013]; physiological function (the enzyme participates in the hydrolysis of arabinoxylans in corn/wheat fibers used in poultry feed) [De La Mare 2013]; evolution (isozyme AFQ1 belongs to the family 51 glycoside hydrolase, GH51) [Shinozaki 2014]; comparison of isozyme gene expression profiles [Shinozaki 2014]; physiological function (isozyme AFQ1 plays a role of saccharification in the degradation of L-arabinan by this fungus) [Shinozaki 2014]; physiological function (isozyme PcABF43A together with isozyme AFS1 function as debranching enzymes in this fungus) [Shinozaki 2014]
Expression in Talaromyces funiculosus: up-regulated (isozyme Pcabf43A gene is constitutively expressed in Penicillium chrysogenum 31B at a low level, although the expression is induced with pectic components such as L-arabinose, L-rhamnose, and D-galacturonic acid) [Shinozaki 2014]; up-regulated (slightly induced by L-rhamnose, D-galacturonic acid, rhamnogalacturonan, and polygalacturonic acid) [Shinozaki 2014]
Localisation in Talaromyces funiculosus: extracellular (the isozymes are secreted) [De La Mare 2013]; extracellular (the isozyme is secreted) [Shinozaki 2014]
Variants in Talaromyces funiculosus: construction of an isozyme pfabf62c mutant pfabf62cDELTACBM truncated of the DNA region encoding canonical cellulose binding module, CBM1 [De La Mare 2013]
Subunits in Talaromyces funiculosus: enzyme domain structure: genes PfabfB1, PfabfB2, PfabfB3, and PfabfB4 all encode for a AbfB catalytic domain, genes PfabfB1, PfabfB2, and PfabfB3 also code for an ABD arabinose-binding domain, while PfabfB4 lacks this domain but harbors a CBD fungal cellulose-binding domain and a LCR low-complexity region instead, overview [Guais 2010]; x * 37100, about isozyme PfABF62a, sequence calculation, x * 35400, about isozyme PfABF62b, sequence calculation, x * 41300, about isozyme PfABF62c, sequence calculation, x * 37400, about isozyme mutant pfabf62cDELTACBM, sequence calculation [De La Mare 2013]; x * 33148 , isozyme PcABF43A, sequence calcualtion [Shinozaki 2014]
Molecular weight in Talaromyces funiculosus: 35400 Da (x * 37100, about isozyme PfABF62a, sequence calculation, x * 35400, about isozyme PfABF62b, sequence calculation, x * 41300, about isozyme PfABF62c, sequence calculation, x * 37400, about isozyme mutant pfabf62cDELTACBM, sequence calculation) [De La Mare 2013]; 37100 Da (x * 37100, about isozyme PfABF62a, sequence calculation, x * 35400, about isozyme PfABF62b, sequence calculation, x * 41300, about isozyme PfABF62c, sequence calculation, x * 37400, about isozyme mutant pfabf62cDELTACBM, sequence calculation) [De La Mare 2013]; 37400 Da (x * 37100, about isozyme PfABF62a, sequence calculation, x * 35400, about isozyme PfABF62b, sequence calculation, x * 41300, about isozyme PfABF62c, sequence calculation, x * 37400, about isozyme mutant pfabf62cDELTACBM, sequence calculation) [De La Mare 2013]; 41300 Da (x * 37100, about isozyme PfABF62a, sequence calculation, x * 35400, about isozyme PfABF62b, sequence calculation, x * 41300, about isozyme PfABF62c, sequence calculation, x * 37400, about isozyme mutant pfabf62cDELTACBM, sequence calculation) [De La Mare 2013]; 33148 Da (x * 33148 , isozyme PcABF43A, sequence calcualtion) [Shinozaki 2014]
pH optimum in Talaromyces funiculosus: 2.5 (assay at) [Guais 2010]; 2.6 (isozyme PfABF62a) [De La Mare 2013]; 2.8 (isozyme PfABF62c) [De La Mare 2013]; 4.5 (isozyme PfABF62b) [De La Mare 2013]; 5 (isozyme AFQ1) [Shinozaki 2014]; 5 (isozyme PcABF43A) [Shinozaki 2014]
Temperature optimum in Talaromyces funiculosus: 40 °C (assay at) [Guais 2010]; 40 °C (isozymes PfABF62a and PfABF62b) [De La Mare 2013]; 50 °C (isozyme PfABF62c) [De La Mare 2013]; 35 °C (isozyme PcABF43A) [Shinozaki 2014]; 50 °C (isozyme AFQ1) [Shinozaki 2014]
pI in Talaromyces funiculosus: 4.66 (isozyme PfABF62a, sequence calculation) [De La Mare 2013]; 4.7 (isozyme PfABF62c, sequence calculation) [De La Mare 2013]; 4.71 (isozyme mutant pfabf62cDELTACBM, sequence calculation) [De La Mare 2013]; 5.24 (isozyme PfABF62b, sequence calculation) [De La Mare 2013]
pH stability in Talaromyces funiculosus: 4-9 (purified native enzyme, 16 h, more than 80% of the initial activity remains) [Shinozaki 2014]; 5 (purified native enzyme, 30°C, 1 h, more than 90% of the initial activity remains) [Shinozaki 2014]
Thermal stability in Talaromyces funiculosus: 30 °C (purified native enzyme, pH 5.0, 1 h, more than 90% of the initial activity remains) [Shinozaki 2014]; 40 °C (purified native enzyme, pH 5.0, 1 h, loss of 70% activity) [Shinozaki 2014]
Cloning in Talaromyces funiculosus: genome analysis, and identification and cloning of genes PfabfB1, PfabfB2, PfabfB3, and PfabfB4, DNA and amino acid sequence determination and analysis, expression in Escherichia coli strain DH10B, functional expression of the enzymes in Saccharomyces cerevisiae with secretion to the medium [Guais 2010]; isozymes PfABF62a, PfABF62b, and PfABF62c, DNA and amino acid sequence determination and analysis, recombinant expression of His6-tagged wild-type isozymes and isozyme pfabf62c mutant pfabf62cDELTACBM in Pichia pastoris strain GS115, subcloning in Escherichia coli [De La Mare 2013]; gene afq1, semi-quantitative RT-PCR expression analysis, recombinant expression in and secretion from Escherichia coli [Shinozaki 2014]; gene Pcabf43A, semi-quantitative RT-PCR expression analysis [Shinozaki 2014]
Purification in Talaromyces funiculosus: recombinant His6-tagged wild-type isozymes and isozyme pfabf62c mutant pfabf62cDELTACBM from Pichia pastoris strain GS115 by immobilized metal affinity chromatography [De La Mare 2013]; native extracellular enzyme 7.7fold from Penicillium funiculosum culture medium supernatant by ultrafiltration, ammonium sulfate fractionation, dialysis, two different steps of anion exchange chromatography, and hydrophobic interaction chromatography, to homogeneity [Shinozaki 2014]; recombinant isozyme AFQ1 from Escherichia coli culture supernatant [Shinozaki 2014]
Names used in Talaromyces funiculosus: alpha-L-arabinofuranosidase [Guais 2010, De La Mare 2013, Shinozaki 2014]; the enzyme belongs to the glycosylhydrolase family GH54 [Guais 2010]; alpha-L-Afase [De La Mare 2013, Shinozaki 2014]; PfABF62a [De La Mare 2013]; PfABF62b [De La Mare 2013]; PfABF62c [De La Mare 2013]; ABF [Shinozaki 2014]; AFQ1 [Shinozaki 2014]; PcABF43A [Shinozaki 2014]

References:
[De Ioannes 2000] De Ioannes, P.; Peirano, A.; Steiner, J.; Eyzaguirre, J. An alpha-L-arabinofuranosidase from Penicillium purpurogenum: Production, purification and properties (2000), J. Biotechnol., 76, 253-258.
[Sakamoto 2003] Sakamoto, T.; Kawasaki, H. Purification and properties of two type-B alpha-L-arabinofuranosidases produced by Penicillium chrysogenum (2003), Biochim. Biophys. Acta, 1621, 204-210.
[Numan 2006] Numan, M.T.; Bhosle, N.B. alpha-L-Arabinofuranosidases: the potential applications in biotechnology (2006), J. Ind. Microbiol. Biotechnol., 33, 247-260.
[Fritz 2008] Fritz, M.; Ravanal, M.C.; Braet, C.; Eyzaguirre, J. A family 51 alpha-l-arabinofuranosidase from Penicillium purpurogenum: purification, properties and amino acid sequence (2008), Mycol. Res., 112, 933-942.
[Guais 2010] Guais, O.; Tourrasse, O.; Dourdoigne, M.; Parrou, J.L.; Francois, J.M. Characterization of the family GH54 alpha-L-arabinofuranosidases in Penicillium funiculosum, including a novel protein bearing a cellulose-binding domain (2010), Appl. Microbiol. Biotechnol., 87, 1007-1021.
[Ravanal 2010] Ravanal, M.C.; Callegari, E.; Eyzaguirre, J. Novel bifunctional alpha-L-arabinofuranosidase/xylobiohydrolase (ABF3) from Penicillium purpurogenum (2010), Appl. Environ. Microbiol., 76, 5247-5253.
[Sakamoto 2011] Sakamoto, T.; Ogura, A.; Inui, M.; Tokuda, S.; Hosokawa, S.; Ihara, H.; Kasai, N. Identification of a GH62 alpha-L-arabinofuranosidase specific for arabinoxylan produced by Penicillium chrysogenum (2011), Appl. Microbiol. Biotechnol., 90, 137-146.
[Sakamoto 2013] Sakamoto, T.; Inui, M.; Yasui, K.; Hosokawa, S.; Ihara, H. Substrate specificity and gene expression of two Penicillium chrysogenum alpha-L-arabinofuranosidases (AFQ1 and AFS1) belonging to glycoside hydrolase families 51 and 54 (2013), Appl. Microbiol. Biotechnol., 97, 1121-1130.
[De La Mare 2013] De La Mare, M.; Guais, O.; Bonnin, E.; Weber, J.; Francois, J.M. Molecular and biochemical characterization of three GH62 alpha-L-arabinofuranosidases from the soil deuteromycete Penicillium funiculosum (2013), Enzyme Microb. Technol., 53, 351-358.
[Shinozaki 2014] Shinozaki, A.; Kawakami, T.; Hosokawa, S.; Sakamoto, T. A novel GH43 alpha-L-arabinofuranosidase of Penicillium chrysogenum that preferentially degrades single-substituted arabinosyl side chains in arabinan (2014), Enzyme Microb. Technol., 58-59, 80-86.
[Ravanal 2015] Ravanal, M.C.; Eyzaguirre, J. Heterologous expression and characterization of alpha-L-arabinofuranosidase 4 from Penicillium purpurogenum and comparison with the other isoenzymes produced by the fungus (2015), Fungal Biol., 119, 641-647.